Organism: Homo sapiens

Regulation collected from pathway and interaction resources:
1. Binding partners, no direction known: AP5M1 [DIP, HINT; PMID 22022230, 33961781]; CAMK2B [HINT, IntAct; PMID 33961781, 25416956]

Intercellular roles and location: intracellular

Target: AP5B1
Identifier: Q2VPB7
Protein name: AP-5 complex subunit beta-1